SBML model, repository sybila/biodivine-boolean-models: source.multivalued

HOW TO FIND THE STABLE STATES LISTED IN TABLE 2: 1. Click on the "Stable States" of the "Actions" menu. 2. For the wild-type situation, just click on the "Run" button to get the stable state. 3. For a mutant situation, select one of the available mutations from the "Mutant Selection" list and click the "Run" button.


Species
- CiA: symbol CiA_1; levels 0-2
- CiA: symbol CiA_2; levels 0-2
- CiA: symbol CiA_3; levels 0-2
- CiA: symbol CiA_4; levels 0-2
- CiR: symbol CiR_1; levels 0-2
- CiR: symbol CiR_2; levels 0-2
- CiR: symbol CiR_3; levels 0-2
- CiR: symbol CiR_4; levels 0-2
- Dpp: symbol Dpp_1; levels 0-2
- Dpp: symbol Dpp_2; levels 0-2
- Dpp: symbol Dpp_3; levels 0-2
- Dpp: symbol Dpp_4; levels 0-2
- Ptc Prot: symbol Ptc_1; levels 0-2
- Ptc Prot: symbol Ptc_2; levels 0-2
- Ptc Prot: symbol Ptc_3; levels 0-2
- Ptc Prot: symbol Ptc_4; levels 0-2
- Smo: symbol Smo_1; levels 0-2
- Smo: symbol Smo_2; levels 0-2
- Smo: symbol Smo_3; levels 0-2
- Smo: symbol Smo_4; levels 0-2
- Hh: symbol Hh_1; levels 0-2
- Hh: symbol Hh_2; levels 0-2
- Hh: symbol Hh_3; levels 0-2
- Hh: symbol Hh_4; levels 0-2
- En: symbol En_1; levels 0-2
- En: symbol En_2; levels 0-2
- En: symbol En_3; levels 0-2
- En: symbol En_4; levels 0-2

Logical rules
- CiA (CiA_1): level 1 if Smo_1 = 1 and En_1 <= 1; level 2 if Smo_1 = 2 and En_1 <= 1; otherwise 0
   inputs: Smo (Smo_1) (activates), En (En_1) (inhibits)
- CiA (CiA_2): level 1 if Smo_2 = 1 and En_2 <= 1; level 2 if Smo_2 = 2 and En_2 <= 1; otherwise 0
   inputs: Smo (Smo_2) (activates), En (En_2) (inhibits)
- CiA (CiA_3): level 1 if Smo_3 = 1 and En_3 <= 1; level 2 if Smo_3 = 2 and En_3 <= 1; otherwise 0
   inputs: Smo (Smo_3) (activates), En (En_3) (inhibits)
- CiA (CiA_4): level 1 if Smo_4 = 1 and En_4 <= 1; level 2 if Smo_4 = 2 and En_4 <= 1; otherwise 0
   inputs: Smo (Smo_4) (activates), En (En_4) (inhibits)
- CiR (CiR_1): level 1 if Smo_1 = 0 and En_1 <= 1; otherwise 0
   inputs: Smo (Smo_1) (inhibits), En (En_1) (inhibits)
- CiR (CiR_2): level 1 if Smo_2 = 0 and En_2 <= 1; otherwise 0
   inputs: Smo (Smo_2) (inhibits), En (En_2) (inhibits)
- CiR (CiR_3): level 1 if Smo_3 = 0 and En_3 <= 1; otherwise 0
   inputs: Smo (Smo_3) (inhibits), En (En_3) (inhibits)
- CiR (CiR_4): level 1 if Smo_4 = 0 and En_4 <= 1; otherwise 0
   inputs: Smo (Smo_4) (inhibits), En (En_4) (inhibits)
- Dpp (Dpp_1): level 1 if CiA_1 = 0 and CiR_1 = 0 and En_1 = 0 or CiA_1 >= 1 and En_1 >= 1; level 2 if CiA_1 >= 1 and En_1 = 0; otherwise 0
   inputs: CiA (CiA_1) (activates), CiR (CiR_1) (inhibits), En (En_1) (inhibits)
- Dpp (Dpp_2): level 1 if CiA_2 = 0 and CiR_2 = 0 and En_2 = 0 or CiA_2 >= 1 and En_2 >= 1; level 2 if CiA_2 >= 1 and En_2 = 0; otherwise 0
   inputs: CiA (CiA_2) (activates), CiR (CiR_2) (inhibits), En (En_2) (inhibits)
- Dpp (Dpp_3): level 1 if CiA_3 = 0 and CiR_3 = 0 and En_3 = 0 or CiA_3 >= 1 and En_3 >= 1; level 2 if CiA_3 >= 1 and En_3 = 0; otherwise 0
   inputs: CiA (CiA_3) (activates), CiR (CiR_3) (inhibits), En (En_3) (inhibits)
- Dpp (Dpp_4): level 1 if CiA_4 = 0 and CiR_4 = 0 and En_4 = 0 or CiA_4 >= 1 and En_4 >= 1; level 2 if CiA_4 >= 1 and En_4 = 0; otherwise 0
   inputs: CiA (CiA_4) (activates), CiR (CiR_4) (inhibits), En (En_4) (inhibits)
- Ptc Prot (Ptc_1): level 1 if CiA_1 = 0 and CiR_1 <= 1 or CiA_1 >= 1 and CiR_1 = 2; level 2 if CiA_1 >= 1 and CiR_1 <= 1; otherwise 0
   inputs: CiA (CiA_1) (activates), CiR (CiR_1) (inhibits)
- Ptc Prot (Ptc_2): level 1 if CiA_2 = 0 and CiR_2 <= 1 or CiA_2 >= 1 and CiR_2 = 2; level 2 if CiA_2 >= 1 and CiR_2 <= 1; otherwise 0
   inputs: CiA (CiA_2) (activates), CiR (CiR_2) (inhibits)
- Ptc Prot (Ptc_3): level 1 if CiA_3 = 0 and CiR_3 <= 1 or CiA_3 >= 1 and CiR_3 = 2; level 2 if CiA_3 >= 1 and CiR_3 <= 1; otherwise 0
   inputs: CiA (CiA_3) (activates), CiR (CiR_3) (inhibits)
- Ptc Prot (Ptc_4): level 1 if CiA_4 = 0 and CiR_4 <= 1 or CiA_4 >= 1 and CiR_4 = 2; level 2 if CiA_4 >= 1 and CiR_4 <= 1; otherwise 0
   inputs: CiA (CiA_4) (activates), CiR (CiR_4) (inhibits)
- Smo (Smo_1): level 1 if Ptc_1 = 2 and Hh_1 = 1; level 2 if Ptc_1 = 0 or Ptc_1 = 1 and Hh_1 >= 1 or Ptc_1 = 2 and Hh_1 = 2; otherwise 0
   inputs: Ptc Prot (Ptc_1) (inhibits), Hh (Hh_1) (activates)
- Smo (Smo_2): level 1 if Ptc_2 = 2 and Hh_2 = 1; level 2 if Ptc_2 = 0 or Ptc_2 = 1 and Hh_2 >= 1 or Ptc_2 = 2 and Hh_2 = 2; otherwise 0
   inputs: Ptc Prot (Ptc_2) (inhibits), Hh (Hh_2) (activates)
- Smo (Smo_3): level 1 if Ptc_3 = 2 and Hh_3 = 1; level 2 if Ptc_3 = 0 or Ptc_3 = 1 and Hh_3 >= 1 or Ptc_3 = 2 and Hh_3 = 2; otherwise 0
   inputs: Ptc Prot (Ptc_3) (inhibits), Hh (Hh_3) (activates)
- Smo (Smo_4): level 1 if Ptc_4 = 2 and Hh_4 = 1; level 2 if Ptc_4 = 0 or Ptc_4 = 1 and Hh_4 >= 1 or Ptc_4 = 2 and Hh_4 = 2; otherwise 0
   inputs: Ptc Prot (Ptc_4) (inhibits), Hh (Hh_4) (activates)
- Hh (Hh_1): level 1 if Ptc_2 <= 1 and Hh_2 = 1 and En_1 <= 1 or Ptc_2 = 2 and Hh_2 = 2 and En_1 <= 1; level 2 if Ptc_2 <= 1 and Hh_2 = 0 and En_1 = 2 or Ptc_2 <= 1 and Hh_2 = 1 and En_1 = 2 or Ptc_2 <= 1 and Hh_2 = 2 or Ptc_2 = 2 and Hh_2 <= 1 and En_1 = 2 or Ptc_2 = 2 and Hh_2 = 2 and En_1 = 2; otherwise 0
   inputs: Ptc Prot (Ptc_2) (inhibits), Hh (Hh_2) (activates), En (En_1) (activates)
- Hh (Hh_2): level 1 if Ptc_1 <= 1 and Ptc_3 <= 1 and Hh_1 = 0 and Hh_3 = 1 and En_2 <= 1 or Ptc_1 <= 1 and Ptc_3 <= 1 and Hh_1 = 1 and Hh_3 = 0 and En_2 <= 1 or Ptc_1 <= 1 and Ptc_3 = 2 and Hh_1 = 0 and Hh_3 = 2 and En_2 <= 1 or Ptc_1 <= 1 and Ptc_3 = 2 and Hh_1 = 1 and Hh_3 <= 1 and En_2 <= 1 or Ptc_1 = 2 and Ptc_3 <= 1 and Hh_1 <= 1 and Hh_3 = 1 and En_2 <= 1 or Ptc_1 = 2 and Ptc_3 <= 1 and Hh_1 = 2 and Hh_3 = 0 and En_2 <= 1 or Ptc_1 = 2 and Ptc_3 = 2 and Hh_1 <= 1 and Hh_3 = 2 and En_2 <= 1 or Ptc_1 = 2 and Ptc_3 = 2 and Hh_1 = 2 and Hh_3 <= 1 and En_2 <= 1; level 2 if Ptc_1 <= 1 and Ptc_3 <= 1 and Hh_1 = 0 and Hh_3 = 0 and En_2 = 2 or Ptc_1 <= 1 and Ptc_3 <= 1 and Hh_1 = 0 and Hh_3 = 1 and En_2 = 2 or Ptc_1 <= 1 and Ptc_3 <= 1 and Hh_1 = 0 and Hh_3 = 2 or Ptc_1 <= 1 and Ptc_3 <= 1 and Hh_1 = 1 and Hh_3 = 0 and En_2 = 2 or Ptc_1 <= 1 and Ptc_3 <= 1 and Hh_1 = 1 and Hh_3 >= 1 or Ptc_1 <= 1 and Ptc_3 <= 1 and Hh_1 = 2 or Ptc_1 <= 1 and Ptc_3 = 2 and Hh_1 = 0 and Hh_3 <= 1 and En_2 = 2 or Ptc_1 <= 1 and Ptc_3 = 2 and Hh_1 = 0 and Hh_3 = 2 and En_2 = 2 or Ptc_1 <= 1 and Ptc_3 = 2 and Hh_1 = 1 and Hh_3 <= 1 and En_2 = 2 or Ptc_1 <= 1 and Ptc_3 = 2 and Hh_1 = 1 and Hh_3 = 2 or Ptc_1 <= 1 and Ptc_3 = 2 and Hh_1 = 2 or Ptc_1 = 2 and Ptc_3 <= 1 and Hh_1 <= 1 and Hh_3 = 0 and En_2 = 2 or Ptc_1 = 2 and Ptc_3 <= 1 and Hh_1 <= 1 and Hh_3 = 1 and En_2 = 2 or Ptc_1 = 2 and Ptc_3 <= 1 and Hh_1 <= 1 and Hh_3 = 2 or Ptc_1 = 2 and Ptc_3 <= 1 and Hh_1 = 2 and Hh_3 = 0 and En_2 = 2 or Ptc_1 = 2 and Ptc_3 <= 1 and Hh_1 = 2 and Hh_3 >= 1 or Ptc_1 = 2 and Ptc_3 = 2 and Hh_1 <= 1 and Hh_3 <= 1 and En_2 = 2 or Ptc_1 = 2 and Ptc_3 = 2 and Hh_1 <= 1 and Hh_3 = 2 and En_2 = 2 or Ptc_1 = 2 and Ptc_3 = 2 and Hh_1 = 2 and Hh_3 <= 1 and En_2 = 2 or Ptc_1 = 2 and Ptc_3 = 2 and Hh_1 = 2 and Hh_3 = 2; otherwise 0
   inputs: Ptc Prot (Ptc_1) (inhibits), Ptc Prot (Ptc_3) (inhibits), Hh (Hh_1) (activates), Hh (Hh_3) (activates), En (En_2) (activates)
- Hh (Hh_3): level 1 if Ptc_2 <= 1 and Ptc_4 <= 1 and Hh_2 = 0 and Hh_4 = 1 and En_3 <= 1 or Ptc_2 <= 1 and Ptc_4 <= 1 and Hh_2 = 1 and Hh_4 = 0 and En_3 <= 1 or Ptc_2 <= 1 and Ptc_4 = 2 and Hh_2 = 0 and Hh_4 = 2 and En_3 <= 1 or Ptc_2 <= 1 and Ptc_4 = 2 and Hh_2 = 1 and Hh_4 <= 1 and En_3 <= 1 or Ptc_2 = 2 and Ptc_4 <= 1 and Hh_2 <= 1 and Hh_4 = 1 and En_3 <= 1 or Ptc_2 = 2 and Ptc_4 <= 1 and Hh_2 = 2 and Hh_4 = 0 and En_3 <= 1 or Ptc_2 = 2 and Ptc_4 = 2 and Hh_2 <= 1 and Hh_4 = 2 and En_3 <= 1 or Ptc_2 = 2 and Ptc_4 = 2 and Hh_2 = 2 and Hh_4 <= 1 and En_3 <= 1; level 2 if Ptc_2 <= 1 and Ptc_4 <= 1 and Hh_2 = 0 and Hh_4 = 0 and En_3 = 2 or Ptc_2 <= 1 and Ptc_4 <= 1 and Hh_2 = 0 and Hh_4 = 1 and En_3 = 2 or Ptc_2 <= 1 and Ptc_4 <= 1 and Hh_2 = 0 and Hh_4 = 2 or Ptc_2 <= 1 and Ptc_4 <= 1 and Hh_2 = 1 and Hh_4 = 0 and En_3 = 2 or Ptc_2 <= 1 and Ptc_4 <= 1 and Hh_2 = 1 and Hh_4 >= 1 or Ptc_2 <= 1 and Ptc_4 <= 1 and Hh_2 = 2 or Ptc_2 <= 1 and Ptc_4 = 2 and Hh_2 = 0 and Hh_4 <= 1 and En_3 = 2 or Ptc_2 <= 1 and Ptc_4 = 2 and Hh_2 = 0 and Hh_4 = 2 and En_3 = 2 or Ptc_2 <= 1 and Ptc_4 = 2 and Hh_2 = 1 and Hh_4 <= 1 and En_3 = 2 or Ptc_2 <= 1 and Ptc_4 = 2 and Hh_2 = 1 and Hh_4 = 2 or Ptc_2 <= 1 and Ptc_4 = 2 and Hh_2 = 2 or Ptc_2 = 2 and Ptc_4 <= 1 and Hh_2 <= 1 and Hh_4 = 0 and En_3 = 2 or Ptc_2 = 2 and Ptc_4 <= 1 and Hh_2 <= 1 and Hh_4 = 1 and En_3 = 2 or Ptc_2 = 2 and Ptc_4 <= 1 and Hh_2 <= 1 and Hh_4 = 2 or Ptc_2 = 2 and Ptc_4 <= 1 and Hh_2 = 2 and Hh_4 = 0 and En_3 = 2 or Ptc_2 = 2 and Ptc_4 <= 1 and Hh_2 = 2 and Hh_4 >= 1 or Ptc_2 = 2 and Ptc_4 = 2 and Hh_2 <= 1 and Hh_4 <= 1 and En_3 = 2 or Ptc_2 = 2 and Ptc_4 = 2 and Hh_2 <= 1 and Hh_4 = 2 and En_3 = 2 or Ptc_2 = 2 and Ptc_4 = 2 and Hh_2 = 2 and Hh_4 <= 1 and En_3 = 2 or Ptc_2 = 2 and Ptc_4 = 2 and Hh_2 = 2 and Hh_4 = 2; otherwise 0
   inputs: Ptc Prot (Ptc_2) (inhibits), Ptc Prot (Ptc_4) (inhibits), Hh (Hh_2) (activates), Hh (Hh_4) (activates), En (En_3) (activates)
- Hh (Hh_4): level 1 if Ptc_3 <= 1 and Hh_3 = 1 and En_4 <= 1 or Ptc_3 = 2 and Hh_3 = 2 and En_4 <= 1; level 2 if Ptc_3 <= 1 and Hh_3 = 0 and En_4 = 2 or Ptc_3 <= 1 and Hh_3 = 1 and En_4 = 2 or Ptc_3 <= 1 and Hh_3 = 2 or Ptc_3 = 2 and Hh_3 <= 1 and En_4 = 2 or Ptc_3 = 2 and Hh_3 = 2 and En_4 = 2; otherwise 0
   inputs: Ptc Prot (Ptc_3) (inhibits), Hh (Hh_3) (activates), En (En_4) (activates)
- En (En_1): level 1 if CiA_1 = 2; otherwise 0
   inputs: CiA (CiA_1) (activates)
- En (En_2): level 1 if CiA_2 = 2; otherwise 0
   inputs: CiA (CiA_2) (activates)
- En (En_3): level 1 if CiA_3 = 2; otherwise 0
   inputs: CiA (CiA_3) (activates)
- En (En_4): otherwise 2